Abexinostat
KEGG drug group DG01402

## Class
* Antineoplastic
* DG03133  Histone deacetylase inhibitor

## Members
* D10060  Abexinostat (USAN)
* D10084  Abexinostat hydrochloride (USAN)
